Organism: Yersinia enterocolitica serotype O:8 / biotype 1B (strain NCTC 13174 / 8081)

Sub-pathway: pyridoxine 5'-phosphate from D-erythrose 4-phosphate
Step 1 of 5: D-erythrose-4-phosphate dehydrogenase, gene epd (YE3415), UniProt A1JPR1, EC 1.2.1.72
  D-erythrose 4-phosphate + NAD(+) + H2O = 4-phospho-D-erythronate + NADH + 2 H(+) [RHEA:12056]
  Location: Cytoplasm
  Evidence for the pathway: by sequence model
Step 2 of 5: Erythronate-4-phosphate dehydrogenase, gene pdxB (YE1307), UniProt A1JL55, EC 1.1.1.290
  4-phospho-D-erythronate + NAD(+) = (R)-3-hydroxy-2-oxo-4-phosphooxybutanoate + NADH + H(+) [RHEA:18829]
  Location: Cytoplasm
  Evidence for the pathway: by sequence model
Step 3 of 5: Phosphoserine aminotransferase, gene serC (YE1537), UniProt P19689, EC 2.6.1.52
  O-phospho-L-serine + 2-oxoglutarate = 3-phosphooxypyruvate + L-glutamate [RHEA:14329]
  4-(phosphooxy)-L-threonine + 2-oxoglutarate = (R)-3-hydroxy-2-oxo-4-phosphooxybutanoate + L-glutamate [RHEA:16573]
  Cofactors: pyridoxal 5'-phosphate
  Location: Cytoplasm
  Function: Catalyzes the reversible conversion of 3-phosphohydroxypyruvate to phosphoserine and of 3-hydroxy-2-oxo-4-phosphonooxybutanoate to phosphohydroxythreonine.
  Evidence for the pathway: by sequence model
Step 4 of 5: 4-hydroxythreonine-4-phosphate dehydrogenase, gene pdxA (YE0631), UniProt A1JJF5, EC 1.1.1.262
  4-(phosphooxy)-L-threonine + NAD(+) = 3-amino-2-oxopropyl phosphate + CO2 + NADH [RHEA:32275]
  Cofactors: Zn(2+), Mg(2+), Co(2+)
  Location: Cytoplasm
  Function: Catalyzes the NAD(P)-dependent oxidation of 4-(phosphooxy)-L-threonine (HTP) into 2-amino-3-oxo-4-(phosphooxy)butyric acid which spontaneously decarboxylates to form 3-amino-2-oxopropyl phosphate (AHAP).
  Evidence for the pathway: by sequence model

Pathway: pyridoxine 5'-phosphate biosynthesis (cofactor biosynthesis) in Yersinia enterocolitica serotype O:8 / biotype 1B (strain NCTC 13174 / 8081).
